# LiuR regulon

Organism: Marinobacter sp. ELB17
Source: RegPrecise 3
Regulator type: Transcription factor
Regulation mode: repressor
Size: 15 genes in 4 operons
Method: comparative genomics reconstruction; positions are relative to the first gene's start codon

Regulated operons:
Operon paaG
  Site: GTTTACGTAAACGTTAGG at -121 (score 5.5)
  paaG (MELB17_05192): Enoyl-CoA hydratase/isomerase
Operon bkdA1-bkdA2-bkdB
  Site: CTTTACGTTAAGGTCAAC at -145 (score 5.9)
  bkdA1 (MELB17_06329): Branched-chain alpha-keto acid dehydrogenase, E1 component, alpha subunit (EC 1.2.4.4)
  bkdA2 (MELB17_06324): Branched-chain alpha-keto acid dehydrogenase, E1 component, beta subunit (EC 1.2.4.4)
  bkdB (MELB17_06319): Dihydrolipoamide acyltransferase component of branched-chain alpa-keto acid dehydrogenase complex (EC 2.3.1.168)
Operon ivdG-acdH-ivdA
  Sites: GTTAAAGTTTACGTAAAC at -64 (score 5.2); GTTTACGTAAACGTAAAG at -58 (score 6.3)
  ivdG (MELB17_07894): 3-hydroxyacyl-CoA dehydrogenase [isoleucine degradation] (EC 1.1.1.35)
  acdH (MELB17_07899): Acyl-CoA dehydrogenase, short-chain specific (EC 1.3.99.2)
  ivdA (MELB17_07904): 3-ketoacyl-CoA thiolase [isoleucine degradation] (EC 2.3.1.16)
Operon liuR-liuA-liuB-liuC-liuD-liuE-ahpD-acs
  Sites: CTTTACGTTTACGTAAAC at -51 (score 6.3); GTTTACGTAAACTTTAAC at -45 (score 5.2)
  liuR (MELB17_07889): Predicted transcriptional regulator LiuR of leucine degradation pathway, MerR family
  liuA (MELB17_07884): Isovaleryl-CoA dehydrogenase (EC 1.3.99.10); Acyl-CoA dehydrogenase, short-chain specific (EC 1.3.99.2)
  liuB (MELB17_07879): Methylcrotonyl-CoA carboxylase carboxyl transferase subunit (EC 6.4.1.4)
  liuC (MELB17_07874): Methylglutaconyl-CoA hydratase (EC 4.2.1.18)
  liuD (MELB17_07869): Methylcrotonyl-CoA carboxylase biotin-containing subunit (EC 6.4.1.4)
  liuE (MELB17_07864): Hydroxymethylglutaryl-CoA lyase (EC 4.1.3.4)
  ahpD (MELB17_07859): alkylhydroperoxidase AhpD family core domain protein
  acs (MELB17_07854): acyl-CoA synthase

Biological process: Branched-chain amino acid degradation
Regulator family: MerR
Regulator locus tag: MELB17_07889
Regulog: LiuR - Oceanospirillales/Alteromonadales
